EC 1.1.1.21: aldose reductase (BRENDA) (part 2 of 17)
Reaction: alditol + NAD(P)+ = aldose + NAD(P)H + H+
Substrates and products in Homo sapiens: L-xylose + NAD(P)H <=> L-xylitol + NAD(P)+ [Wermuth 1982b]; oxidation of alcohols by NADP+ is negligible at 25°C, measurable at 37°C [Wermuth 1982b]; phenylglyoxal + NAD(P)H -> ? [Wermuth 1982b]; D-erythrose + NAD(P)H <=> erythritol + NAD(P)+ [Clements 1972]; D-glucuronolactone + NADPH -> ? [Clements 1972]; L-arabinose + NAD(P)H <=> L-arabitol + NAD(P)+ [Clements 1972]; 4-bromobenzaldehyde + NADPH + H+ <=> 4-bromobenzyl alcohol + NADP+ [Ansari 1991]; 4-carboxybenzaldehyde + NADPH + H+ <=> 4-carboxybenzyl alcohol + NADP+ [Ansari 1991]; benzyl alcohol + oxidized 3-acetylpyridine adenine dinucleotide + H+ -> benzaldehyde + reduced 3-acetylpyridine adenine dinucleotide [Ansari 1991]; D-galactose + NAD(P)H -> dulcitol + NAD(P)+ [Ansari 1991]; succinic semialdehyde + NADH + H+ -> 4-hydroxybutyrate + NAD+ [Ansari 1991]; D-lyxose + NADPH -> arabitol + NADP+ [Bohren 1994]; L-xylose + NAD(P)H -> L-xylitol + NAD(P)+ [Bohren 1994]; aldose + NAD(P)H <=> alditol + NAD(P)+ [Sato 1995, Nishimura 1991]; aldose + NAD(P)H -> alditol + NAD(P)+ (wide specificity) [Petrash 1994]; glucose + NADPH -> sorbitol + NADP+ [Srivastava 2003]; 1-hydroxynonen-4-one + NADPH -> 1,4-dihydroxynon-2-ene + NADP+ [Doorn 2003]; 4-oxonon-2-enal + NADPH + H+ -> 1-hydroxynonen-4-one + NADP+ [Doorn 2003]; glutathione-S-4-oxonon-2-enal + NADPH -> S-(1-hydroxy-4-oxonona-3-yl)glutathione + NADP+ [Doorn 2003]; reduction occurs first at aldehyde group and then at ketone site [Doorn 2003]; 1-palmitoyl-2-(5-oxovaleryl)sn-glycero-3-phosphocholine + NADPH -> 1-palmitoyl-2-(5-hydroxyvaleryl)sn-glycero-3-phosphocholine + NADP+ [Srivastava 2004]; D-glucose + NADPH + H+ -> sorbitol + NADP+ [Kaneko 2005, Hwang 2005, Chethan 2008, Eisenmann 2009, Reddy 2008]; aldose + NADPH + H+ -> alditol + NADP+ [Jiang 2005, Srivastava 2005, Pladzyk 2006, Drel 2006, Brown 2005, Steuber 2006]; benzyl alcohol + oxidized 3-acetylpyridine adenine dinucleotide + H+ <=> benzaldehyde + reduced 3-acetylpyridine adenine dinucleotide [Balendiran 2005]; DL-glyceraldehyde + NADPH + H+ <=> glycerol + NADP+ [Balendiran 2005, Bohren 2005]; glyceraldehyde + NADPH + H+ -> glycerol + NADP+ [Brownlee 2006, Srivastava 2005]; DL-glyceraldehyde + NADPH + H+ -> glycerol + NADP+ [Kato 2006, Jung 2008a, Lee 2008b, Chethan 2008, Maccari 2008, Carbone 2009, Baba 2009, Balestri 2015a, Balestri 2015b, Ruiz 2013, Gopinath 2016]; DL-glyceraldehyde + NADPH -> glycerol + NAD(P)+ [Kaiserova 2006]; DL-glyceraldehyde + NAD(P)H -> glycerol + NAD(P)+ [Rakowitz 2007]
Substrates and products in Homo sapiens: DL-glyceraldehyde + NADPH -> glycerol + NADP+ [Webb 2008]; 1-butanal + NADPH + H+ -> butanol + NADP+ [Endo 2009a]; 1-decanol + NADP+ -> decanal + NADPH + H+ [Endo 2009a]; 1-dodecanal + NADPH + H+ -> dodecanol + NADP+ [Endo 2009a]; 1-heptanal + NADPH + H+ -> heptanol + NADP+ [Endo 2009a]; 1-hexanal + NADPH + H+ -> hexanol + NADP+ [Endo 2009a]; 1-nonanal + NADPH + H+ -> nonanol + NADP+ [Endo 2009a]; 1-nonanol + NADP+ -> nonanal + NADPH + H+ [Endo 2009a]; 1-tetradecanol + NADP+ -> tetradecanal + NADPH + H+ [Endo 2009a]; 2,3-hexanedione + NADPH + H+ -> ? [Endo 2009a]; 20alpha-hydroxyprogesterone + NADPH + H+ -> ? [Endo 2009a]; 21-dehydrocortisol + NADPH + H+ -> ? [Endo 2009a]; 3-deoxyglucosone + NADPH + H+ -> ? [Endo 2009a]; 5-pregnene-3beta,20alpha-diol + NADPH -> ? [Endo 2009a]; 5alpha-pregnan-20alpha-ol-3-one + NADPH + H+ -> ? [Endo 2009a]; 5alpha-pregnane-3beta,20alpha-diol + NADPH + H+ -> ? [Endo 2009a]; benzaldehyde + NADPH + H+ -> benzyl alcohol + NADP+ [Endo 2009a]; D-lactaldehyde + NADPH + H+ -> ? [Endo 2009a]; farnesal + NADPH + H+ -> trans,trans-farnesol + NADP+ (specific substrate) [Endo 2009a]; geraniol + NADP+ -> geranial + NADPH + H+ [Endo 2009a]; geranylgeranial + NADPH + H+ -> geranylgeraniol + NADP+ (specific substrate) [Endo 2009a]; glycolaldehyde + NADPH + H+ -> ? [Endo 2009a]; glyoxal + NADPH + H+ -> ? [Endo 2009a]; isatin + NADPH + H+ -> 3-hydroxyisatin + NADP+ (specific substrate) [Endo 2009a]; isocaproaldehyde + NADPH + H+ -> ? [Endo 2009a]; AKR1B10 does not reduce D-glucose [Endo 2009a]; nerol + NADPH + H+ -> ? [Endo 2009a]; octanal + NADPH + H+ -> octanol + NADP+ [Endo 2009a]; pyridine-3-aldehyde + NADPH + H+ -> 3-pyridinemethanol + NADP+ [Endo 2009a]; pyridine-3-methanol + NADP+ -> ? [Endo 2009a]; trans-2-buten-1-al + NADPH + H+ -> ? [Endo 2009a]; trans-2-decen-1-al + NADPH + H+ -> ? [Endo 2009a]; trans-2-hexen-1-al + NADPH + H+ -> ? [Endo 2009a]; trans-2-nonen-1-al + NADPH + H+ -> ? [Endo 2009a]; D-xylose + NADPH + H+ -> xylitol + NADP+ [Eisenmann 2009]; 1-palmitoyl-2-(5-oxovaleryl)sn-glycero-3-phosphocholine + NADPH + H+ -> ? + NADP+ (ALR2) [Muthenna 2009]; D-glucose + NADPH + H+ -> sorbitol + NADP+ (ALR2) [Muthenna 2009]; DL-glyceraldehyde + NADPH + H+ -> DL-glycerol + NADP+ (AKR1B10) [Muthenna 2009]; DL-glyceraldehyde + NADPH -> glycerol + NADP+ (substrate of aldose reductase ALR2) [Zheng 2012b]; 8-acetyl-2,3,5,6-tetrahydro-1H,4H-11-oxa-3a-aza-benzo[de]anthracen-10-one + NADPH + H+ -> ? + NADP+ (fluorogenic synthetic substrate) [Schuster 2011]
Substrates and products in Homo sapiens: L-idose + NADPH + H+ -> alditol + NADP+ [Balestri 2015a, Balestri 2015b, Papastavrou 2017]; despite being claimed as an in vivo substrate of aldehyde reductase, D-glucose is not an ideal substrate for the enzyme. It displays a kcat comparable with other physiological and nonphysiological substrates. Glucose is poorly recognized by the enzyme with a measured KM ranging between 35 and 212 mM. L-idose, the C5 epimer of D-glucose, is a good substrate in studies on aldose reductase and for measurement of enzyme activity, as it mimics glucose and confirms the multitask nature of the catalytic site. L-Idose offers a much more suitable concentration of the free aldehyde form for activity measurements [Balestri 2015a]; 4-nitrobenzaldehyde + NADPH + H+ -> 4-nitrobenzyl alcohol + NADP+ [Balestri 2015b]; D-erythrose + NADPH + H+ -> ? [Balestri 2015b]; D-galactose + NADPH + H+ -> ? [Balestri 2015b]; D-ribose + NADPH + H+ -> ? [Balestri 2015b]; D-xylose + NADPH + H+ -> ? [Balestri 2015b]; L-threose + NADPH + H+ -> ? [Balestri 2015b]; ability of the enzyme to interact and reduce highly hydrophilic and bulky substrates, substrate specificity an kinetics, overview [Balestri 2015b]; DL-glyceraldehyde + NADPH + H+ -> ? [Stefek 2015]; 4-hydroxynonenal + NADPH + H+ -> 4-hydroxynonanol + NADP+ [Papastavrou 2017]; DL-glyceraldehyde + NAD(P)H + H+ -> glycerol + NAD(P)+ [Papastavrou 2017]
Cofactors in Homo sapiens: NADH [Das 1985, Tanimoto 1991, Ansari 1991]; NADPH [Tanimoto 1991, Wermuth 1982b, O'Brien 1980, Clements 1972, Ansari 1991, Petrash 1994, Jiang 2005, Balendiran 2005, Brownlee 2006, Kang 2005, Srivastava 2005, Pladzyk 2006, Hwang 2005, Drel 2006, Kato 2006, Steuber 2006, Manzanaro 2006, Jiang 2006, Biadene 2007, Endo 2009a, Jung 2008a, Lee 2008b, Chethan 2008, Maccari 2008, Carbone 2009]; NADPH [Baba 2009, Eisenmann 2009, Cosconati 2009, Reddy 2008, Lee 2010, Van Zandt 2009, Carbone 2010, Muthenna 2009, Liu 2009, Ramana 2010, Zheng 2012b, Schuster 2011, Balestri 2015a, Ruiz 2013, Yadav 2013, Baba 2013]; NADH (10% of the NADPH-dependent activity) [Wermuth 1982a]; NADP+ [Wermuth 1982a, Ansari 1991, Balendiran 2005, Biadene 2007, Van Zandt 2009]; NADPH (NADPH-specific, pro-4R hydrogen is transferred from the nicotinamide ring of the coenzyme to the substrate) [Wermuth 1982a, Bohren 1994]; NADH (5%) [Wermuth 1982b]; NADPH (dependent on) [Kaneko 2005, Brown 2005, Del Corso 2008, Li 2014]; NADPH (dependent on, several factors act to stabilize the NADPH-holding loop in either the open or closed conformation, residues R268, G213, and S226 are involved, loop movement, overview) [Bohren 2005]; NAD+ [Van Zandt 2009]; NADPH (NADPH-dependent enzyme) [Balestri 2015b]
Metals and ions in Homo sapiens: Li2SO4 (0.4 M: essential for full expression of enzyme activity) [Das 1985]; Li2SO4 (stimulation) [Clements 1972]; Li2SO4 (0.1 M activation wild type and recombinant from E. coli) [Sato 1995]; Mg2+ (required) [Balestri 2015a]
Activators (+) in Homo sapiens: (NH4)2SO4 (at 0.3 M more than 3fold activity) [Tanimoto 1991]; (NH4)2SO4 (0.1 M) [Tanimoto 1991, Wermuth 1982a, Clements 1972, Sato 1995]; Na2SO4 (at 0.3 M 3fold activity) [Tanimoto 1991]; pyridoxal 5'-phosphate (2,5fold activity at 0,5 mM) [Tanimoto 1991]; (NH4)2SO4 (activation) [Wermuth 1982a, Clements 1972]; SO42- (stimulation) [Wermuth 1982b]; NaCl (increased concentration) [Ansari 1991]; (NH4)2SO4 (wild type and recombinant from Escherichia coli) [Sato 1995]; Na2SO4 (0.1 M, wild type and recombinant from E.coli) [Sato 1995]; N-(beta-glucopyranosyl)-N2-acetyl-S-nitroso-N-acetylpenicillamine (2 mM, up to 7fold increase in activity, possibly due to nitrosation of Cys298) [Srivastava 2003]; NADPH (in absence, loss of 60% of activity) [Doorn 2003]; upregulation of the enzyme by homocysteine in type II alveolar epithelial cells, overview [Jiang 2005]; 12-O-tetradecanoylphorbol-13-acetate (i.e. TPA, induces enzyme expression in A-549 cells and increases the enzyme activity, TPA is a potent tumor promoter, TPA-induced increase in mRNA level and promoter activity of the AR gene is significantly attenuated in the presence of inhibitors of protein kinase C, tyrosine kinase, or nuclear kinase and NF- kB, cycloheximide, actinomycin D, bisindolylmaleimide I, and genistein abolish enzyme induction by TPA) [Kang 2005]; induction of enzyme expression inliver by toxic metabolites generated by rapidly proliferating cells [Brown 2005]; peroxynitrite (peroxynitrite activates by oxidizing cysteine resiudes to sulfenic acid. C298 is the major site of sulfenic acid formation and oxidation of C298 is necessary and sufficient for enzyme activation by peroxynitrite) [Kaiserova 2006]
Inhibitors (-) in Homo sapiens: (S)-6-fluorospiro[chroman-4,5'-imidazolidine]-2',4'-dione [Das 1985, Tanimoto 1991, Ansari 1991]; 3,3-Tetramethylene glutaric acid [Das 1985, Wermuth 1982a, Clements 1972]; Alrestatin (1,3-dioxo-1H-benz[de]isoquinoline-2-(3H)acetic acid) [Das 1985, Wermuth 1982a]; Li2SO4 (0.4 M: essential for full activity) [Das 1985, Ansari 1991]; N-ethylmaleimide [Das 1985]; p-hydroxymercuribenzoate [Das 1985, Wermuth 1982b]; Phenobarbital [Das 1985, Ansari 1991]; (E,E)-5[2-methyl-3-phenyl-2-propenylidene-4-oxo-2-thioxo-3-thiazolidine]acetic acid [Tanimoto 1991]; N-[[6-methoxy-5(trifluoromethyl)-1-naphthalenyl]thioxomethyl]-N-methylglycine [Tanimoto 1991]; ponalrestat [Tanimoto 1991]; 7-Hydroxy-4-oxo-4H-chromen-2-carboxylic acid [Wermuth 1982a]; Cl- [Wermuth 1982a]; quercetin [Wermuth 1982a, Wermuth 1982b, Ansari 1991, Jung 2008a, Chethan 2008, Lee 2010, Rao 2012]; quercitrin [Wermuth 1982a, Lee 2010]; rutin [Wermuth 1982a, Wermuth 1982b]; iodoacetate [Wermuth 1982b]; Phenobarbitone [Wermuth 1982b, O'Brien 1980]; 5,5-diphenylhydantoin [O'Brien 1980]; Barbital [O'Brien 1980]; Ethosuccinimide [O'Brien 1980]; NADP+ [O'Brien 1980]; 3-hydroxybutyrate [Clements 1972]; 3-hydroxybutyric acid [Clements 1972]; NaCl [Clements 1972]; (NH4)2SO4 (0.05 mM: slight inhibition, 400 mM: activation) [Ansari 1991]; Alrestatin [Ansari 1991]; dithiothreitol (increased inhibitory effect of sorbinil) [Ansari 1991]; citrate (inhibition is pH-dependent) [Bohren 1994]; (S)-6-fluorospiro[chroman-4,5'-imidazolidine]-2',4'-dione (wild type and recombinant from E. coli) [Sato 1995]; Cl- (0.2 M, wild type and recombinant from E. coli) [Sato 1995]; N-[[6-methoxy-5(trifluoromethyl)-1-naphthalenyl]thioxomethyl]-N-methylglycine (wild type and recombinant from E. coli) [Sato 1995]; ponalrestat (wild type and recombinant from E. coli) [Sato 1995]; (E,E)-5[2-methyl-3-phenyl-2-propenylidene-4-oxo-2-thioxo-3-thiazolidine]acetic acid (recombinant from baculovirus system in Spodoptera frugiperda cells) [Nishimura 1991]; (S)-6-fluorospiro[chroman-4,5'-imidazolidine]-2',4'-dione (recombinant from baculovirus system in Spodoptera frugiperda cells) [Nishimura 1991]; 3-[(4-bromo-2-fluorophenyl)methyl]-3,4-dihydro-4-oxo-1-phthalazineacetic acid (recombinant from baculovirus system in Spodoptera frugiperda cells) [Nishimura 1991]; N-[[6-methoxy-5(trifluoromethyl)-1-naphthalenyl]thioxomethyl]-N-methylglycine (recombinant from baculovirus system in Spodoptera frugiperda cells) [Nishimura 1991]
Inhibitors (-) in Homo sapiens: zopolrestat [Petrash 1994, Hwang 2005, Maccari 2008, Ramana 2010, Rao 2012, Stefek 2015]; Zenarestat [Kinoshita 2002, Sotriffer 2004]; [5-fluoro-2-[[[(4,5,7-trifluoro-2-benzothiazolyl)methyl]amino]carbonyl]phenoxy]acetic acid [Ruiz 2004]; S-nitrosoglutathione (0.05 mM, up to 40% inhibition, possibly due to selctive formation of a single mixed disulfide between glutathione and Cys298) [Srivastava 2003]; sorbinil (inhibition of enzyme, preventing apotosis and activation of caspase-3, attenuation of TNF-alpha and hyperglykemia-induced activation of protein kinase C) [Ramana 2003]; Tolrestat (inhibition of enzyme, preventing apotosis and activation of caspase-3, attenuation of TNF-alpha and hyperglykemia-induced activation of protein kinase C) [Ramana 2003]; sorbinil [Ramana 2004, Sotriffer 2004, Maccari 2008, Baba 2009, Cosconati 2009, Wang 2009, Ramana 2010, Rao 2012, Saito 2016, Salem 2018]; Tolrestat [Ramana 2004, Sotriffer 2004, Steuber 2006, Steuber 2007b, Maccari 2008, Cosconati 2009, Wang 2009, Rao 2012]; CuCl2 (0.007 mM, 20% residual activity, addition of dithiothreitol recovers activity) [Cecconi 2002]; Tolrestat (0.001 mM, about 50% inhibition) [Srivastava 2004]; zopolrestat (0.001 mM, about 30% inhibition) [Srivastava 2004]; (3-benzothiazol-2-yl-pyrrol-1-yl)acetic acid 50% inhibition at 49 nM [Zaher 2002]; (4-benzothiazol-2-yl-2-benzoylpyrrol-1-yl)acetic acid 50% inhibition at 45 nM [Zaher 2002]; Statil (molecular modeling redicts an enhancement of net binding energy of the complex by 33% through replacement of the fluorine atom of statil by a carboxylate group) [El-Kabbani 2003]; IDD594 [Sotriffer 2004, Cosconati 2009]; bezafibrate (noncompetitive, IC50: 0.003 mM, recombinant enzyme) [Balendiran 2005]; ciprofibrate (competitive, IC50: 0.00086 mM, recombinant enzyme) [Balendiran 2005]; Clofibric acid (noncompetitive, IC50: 0.0012 mM, recombinant enzyme) [Balendiran 2005]; fenofibrate (competitive, IC50: 0.00056 mM, recombinant enzyme) [Balendiran 2005]; gemfibrozil (noncompetitive, IC50: 0.0065 mM, recombinant enzyme) [Balendiran 2005]; sorbinil (competitive, IC50: 0.0021 mM, recombinant enzyme) [Balendiran 2005]; zopolrestat (competitive, IC50: 0.00006 mM, recombinant enzyme) [Balendiran 2005]; 2,6-dichlorophenylacetic acid (competitive) [Brownlee 2006]; 2-bromophenylacetic acid (competitive) [Brownlee 2006]; 2-Chlorophenylacetic acid (competitive) [Brownlee 2006]; 2-hydroxyphenylacetic acid (competitive) [Brownlee 2006]
Inhibitors (-) in Homo sapiens: 2-naphthylacetic acid (competitive) [Brownlee 2006]; DL-dihydrolipoic acid (binds very tight to the enzyme, best inhibitor of the investigated, competitive) [Brownlee 2006]; DL-lipoamide (binds three-fold more weakly than D,L-lipoic acid, competitive) [Brownlee 2006]; DL-lipoic acid (is effective in the treatment of diabetic complications, binds tightly to the enzyme, competitive) [Brownlee 2006]; hexanoic acid (competitive) [Brownlee 2006]; Mandelic acid (competitive) [Brownlee 2006]; enzyme-inhibitor complex structures, the hydrophobic nature of the enzyme active site makes significant contributions to inhibitor binding rather than a reliance on pi-pi orbital interactions with Trp 20, overview [Brownlee 2006]; phenylacetic acid (competitive) [Brownlee 2006]; sorbinil (enzyme inhibition abolishes fibroblast growth factorinduced and platelet-derived growth factorinduced up-regulation of PGE2 synthesis and lipid-adehyde signaling, e.g. by 4-hydroxy-trans-2-nonenal, in Caco-2 cells, overview) [Tammali 2006]; ethyl 1-benzyl-3-hydroxy-2(5H)-oxopyrrole-4-carboxylate (an AR inhibitor, abolishes the accumulation of TPA-treated cells in S phase was almost completely) [Kang 2005]; nitric oxide (from NO donors S-nitroso-N-acetylpenicillamine or S-nitrosoglutathione in vivo and in vitro, leads to increased S-glutathiolation of the enzyme) [Srivastava 2005]; sorbinil (in vivo inhibition potentiates apoptosis due to lipid aldehydes, overview) [Pladzyk 2006]; inhibition of AR protects the ischemic myocardium and is associated with improved energy metabolism [Hwang 2005]; fidarestat (i.e. inhibitor F, inhibition in vivo and in vitro) [Drel 2006]; enzyme inhibition counteracts nitrosative stress and poly(ADP-ribose) polymerase activation in high-glucose exposed mesengial cells [Drel 2006]; (4-hydroxy-3-methoxyphenyl)acetonitrile (IC50: 0.0244 mM) [Kato 2006]; (4-hydroxy-3-methoxyphenyl)methamine (IC50: 0.0634 mM) [Kato 2006]; 2-(3,4-dimethoxyphenyl)-ethanoic acid (IC50: 0.0303 mM) [Kato 2006]; 2-(4-hydroxy-3-methoxyphenyl)ethanoic acid (derived from ginger rhizom, Zingiber officinale, IC50: 0.0185 mM, suppresses nt only sorbitol accumulation in human erythrocytes) [Kato 2006]; 2-(4-hydroxy-3-methoxyphenyl)ethanol (derived from ginger rhizom, Zingiber officinale, IC50: 0.0192 mM, suppresses sorbitol accumulation in human erythrocytes) [Kato 2006]; 3-(4-hydroxy-3-methoxyphenyl)propanol (IC50: 0.283 mM) [Kato 2006]; 4-(4-hydroxy-3-methoxyphenyl)-2-butanone (IC50: 0.197 mM) [Kato 2006]

References:
[Das 1985] Das, B.; Srivastava, S.K. Purification and properties of aldose reductase and aldehyde reductase II from human erythrocyte (1985), Arch. Biochem. Biophys., 238, 670-679.
[Tanimoto 1991] Tanimoto, T.; Ohta, M.; Tanaka, A.; Ikemoto, I.; Machida, T. Purification and characterization of human testis aldose and aldehyde reductase (1991), Int. J. Biochem., 23, 421-428.
[Wermuth 1982a] Wermuth, B.; von Wartburg, J.P. Aldose reductase from human tissues (1982), Methods Enzymol., 89, 181-186.
[Wermuth 1982b] Wermuth, B.; Burgisser, H.; Bohren, K.; von Wartburg, J.P. Purification and characterization of human-brain aldose reductase (1982), Eur. J. Biochem., 127, 279-284.
[O'Brien 1980] O'Brien, M.M.; Schofield, P.J. Polyol-pathway enzymes of human brain. Partial purification and properties of aldose reductase and hexonate dehydrogenase (1980), Biochem. J., 187, 21-30.
[Clements 1972] Clements, R.S.; Winegrad, A.I. Purification of alditol: NADP oxidoreductase from human placenta (1972), Biochem. Biophys. Res. Commun., 47, 1473-1479.
[Ansari 1991] Ansari, N.H.; Bhatnagar, A.; Liu, S.; Srivastava, S.K. Purification and characterization of aldose reductase and aldehyde reductase from human kidney (1991), Biochem. Int., 25, 755-765.
[Bohren 1994] Bohren, K.M.; Grimshaw, C.E.; Lai, C.J.; Harrison, D.H.; Ringe, D.; Petsko, G.A.; Gabbay, K.H. Tyrosine-48 is the proton donor and histidine-110 directs substrate stereochemical selectivity in the reduction reaction of human aldose reductase: enzyme kinetics and crystal structure of the Y48H mutant enzyme (1994), Biochemistry, 33, 2021-2032.
[Sato 1995] Sato, S.; Old, S.; Carper, D.; Kador, P.F. Purification and characterization of recombinant human placental and rat lens aldose reductases expressed in Escherichia coli (1995), Adv. Exp. Med. Biol., 5, 259-268.
[Nishimura 1991] Nishimura, C.; Yamaoka, T.; Mizutani, M.; Yamashita, K.; Akera, T.; Tanimoto, T. Purification and characterization of the recombinant human aldose reductase expressed in baculovirus system (1991), Biochim. Biophys. Acta, 1078, 171-178.
[Petrash 1994] Petrash, J.M.; Tarle, I.; Wilson, D.K.; Quiocho, F.A. Aldose reductase catalysis and crystallography (1994), Diabetes, 43, 955-959.
[Kinoshita 2002] Kinoshita, T.; Miyake, H.; Fujii, T.; Takakura, S.; Goto, T. The structure of human recombinant aldose reductase complexed with the potent inhibitor zenarestat (2002), Acta Crystallogr. Sect. D, 58, 622-626.
[Ruiz 2004] Ruiz, F.; Hazemann, I.; Mitschler, A.; Joachimiak, A.; Schneider, T.; Karplus, M.; Podjarny, A. The crystallographic structure of the aldose reductase-IDD552 complex shows direct proton donation from tyrosine 48 (2004), Acta Crystallogr. Sect. D, 60, 1347-1354.
[Srivastava 2003] Srivastava, S.K.; Ramana, K.V.; Chandra, D.; Srivastava, S.; Bhatnagar, A. Regulation of aldose reductase and the polyol pathway activity by nitric oxide (2003), Chem. Biol. Interact., 143-144, 333-340.
[Doorn 2003] Doorn, J.A.; Srivastava, S.K.; Petersen, D.R. Aldose reductase catalyzes reduction of the lipid peroxidation product 4-oxonon-2-enal (2003), Chem. Res. Toxicol., 16, 1418-1423.
[Ramana 2003] Ramana, K.V.; Friedrich, B.; Bhatnagar, A.; Srivastava, S.K. Aldose reductase mediates cytotoxic signals of hyperglycemia and TNF-alpha in human lens epithelial cells (2003), FASEB J., 17, 315-317.
[Ramana 2004] Ramana, K.V.; Bhatnagar, A.; Srivastava, S.K. Aldose reductase regulates TNF-alpha-induced cell signaling and apoptosis in vascular endothelial cells (2004), FEBS Lett., 570, 189-194.
[Cecconi 2002] Cecconi, I.; Scaloni, A.; Rastelli, G.; Moroni, M.; Vilardo, P.G.; Costantino, L.; Cappiello, M.; Garland, D.; Carper, D.; Petrash, J.M.; Del Corso, A.; Mura, U. Oxidative modification of aldose reductase induced by copper ion. Definition of the metal-protein interaction mechanism (2002), J. Biol. Chem., 277, 42017-42027.
[Srivastava 2004] Srivastava, S.; Spite, M.; Trent, J.O.; West, M.B.; Ahmed, Y.; Bhatnagar, A. Aldose reductase-catalyzed reduction of aldehyde phospholipids (2004), J. Biol. Chem., 279, 53395-53406.
[Zaher 2002] Zaher, N.; Nicolaou, I.; Demopoulos, V.J. Pyrrolylbenzothiazole derivatives as aldose reductase inhibitors (2002), J. Enzyme Inhib., 17, 131-135.
[El-Kabbani 2003] El-Kabbani, O.; Ramsland, P.; Darmanin, C.; Chung, R.P.; Podjarny, A. Structure of human aldose reductase holoenzyme in complex with statil: an approach to structure-based inhibitor design of the enzyme (2003), Proteins, 50, 230-238.
[Sotriffer 2004] Sotriffer, C.A.; Kramer, O.; Klebe, G. Probing flexibility and "induced-fit" phenomena in aldose reductase by comparative crystal structure analysis and molecular dynamics simulations (2004), Proteins, 56, 52-66.
[Kaneko 2005] Kaneko, M.; Bucciarelli, L.; Hwang, Y.C.; Lee, L.; Yan, S.F.; Schmidt, A.M.; Ramasamy, R. Aldose reductase and AGE-RAGE pathways: key players in myocardial ischemic injury (2005), Ann. N. Y. Acad. Sci., 1043, 702-709.
[Jiang 2005] Jiang, H.; Wang, X.F.; Fang, L.; Tang, C.; Zhu, Y.; Wang, X. Upregulation of aldose reductase by homocysteine in type II alveolar epithelial cells (2005), Biochem. Biophys. Res. Commun., 337, 1084-1091.
[Balendiran 2005] Balendiran, G.K.; Rajkumar, B. Fibrates inhibit aldose reductase activity in the forward and reverse reactions (2005), Biochem. Pharmacol., 70, 1653-1663.
[Bohren 2005] Bohren, K.M.; Brownlee, J.M.; Milne, A.C.; Gabbay, K.H.; Harrison, D.H. The structure of Apo R268A human aldose reductase: Hinges and latches that control the kinetic mechanism (2005), Biochim. Biophys. Acta, 1748, 201-212.
[Brownlee 2006] Brownlee, J.M.; Carlson, E.; Milne, A.C.; Pape, E.; Harrison, D.H. Structural and thermodynamic studies of simple aldose reductase-inhibitor complexes (2006), Bioorg. Chem., 34, 424-444.
[Tammali 2006] Tammali, R.; Ramana, K.V.; Singhal, S.S.; Awasthi, S.; Srivastava, S.K. Aldose reductase regulates growth factor-induced cyclooxygenase-2 expression and prostaglandin e2 production in human colon cancer cells (2006), Cancer Res., 66, 9705-9713.
[Kang 2005] Kang, E.S.; Kim, H.J.; Paek, K.S.; Jang, H.S.; Chang, K.C.; Lee, J.H.; Nishinaka, T.; Yabe-Nishimura, C.; Seo, H.G. Phorbol ester up-regulates aldose reductase expression in A549 cells: a potential role for aldose reductase in cell cycle modulation (2005), Cell. Mol. Life Sci., 62, 1146-1155.
[Srivastava 2005] Srivastava, S.; Tammali, R.; Chandra, D.; Greer, D.A.; Ramana, K.V.; Bhatnagar, A.; Srivastava, S.K. Regulation of lens aldose reductase activity by nitric oxide (2005), Exp. Eye Res., 81, 664-672.
[Pladzyk 2006] Pladzyk, A.; Ramana, K.V.; Ansari, N.H.; Srivastava, S.K. Aldose reductase prevents aldehyde toxicity in cultured human lens epithelial cells (2006), Exp. Eye Res., 83, 408-416.
[Hwang 2005] Hwang, Y.C.; Shaw, S.; Kaneko, M.; Redd, H.; Marrero, M.B.; Ramasamy, R. Aldose reductase pathway mediates JAK-STAT signaling: a novel axis in myocardial ischemic injury (2005), FASEB J., 19, 795-797.
[Drel 2006] Drel, V.R.; Pacher, P.; Stevens, M.J.; Obrosova, I.G. Aldose reductase inhibition counteracts nitrosative stress and poly(ADP-ribose) polymerase activation in diabetic rat kidney and high-glucose-exposed human mesangial cells (2006), Free Radic. Biol. Med., 40, 1454-1465.
[Brown 2005] Brown, K.E.; Broadhurst, K.A.; Mathahs, M.M.; Kladney, R.D.; Fimmel, C.J.; Srivastava, S.K.; Brunt, E.M. Immunodetection of aldose reductase in normal and diseased human liver (2005), Histol. Histopathol., 20, 429-436.
[Kato 2006] Kato, A.; Higuchi, Y.; Goto, H.; Kizu, H.; Okamoto, T.; Asano, N.; Hollinshead, J.; Nash, R.J.; Adachi, I. Inhibitory effects of Zingiber officinale Roscoe derived components on aldose reductase activity in vitro and in vivo (2006), J. Agric. Food Chem., 54, 6640-6644.
[Kaiserova 2006] Kaiserova, K.; Srivastava, S.; Hoetker, J.D.; Awe, S.O.; Tang, X.L.; Cai, J.; Bhatnagar, A. Redox activation of aldose reductase in the ischemic heart (2006), J. Biol. Chem., 281, 15110-15120.
[Steuber 2006] Steuber, H.; Zentgraf, M.; Podjarny, A.; Heine, A.; Klebe, G. High-resolution crystal structure of aldose reductase complexed with the novel sulfonyl-pyridazinone inhibitor exhibiting an alternative active site anchoring group (2006), J. Mol. Biol., 356, 45-56.
[Manzanaro 2006] Manzanaro, S.; Salva, J.; de la Fuente, J.A. Phenolic marine natural products as aldose reductase inhibitors (2006), J. Nat. Prod., 69, 1485-1487.
[Jiang 2006] Jiang, T.; Che, Q.; Lin, Y.; Li, H.; Zhang, N. Aldose reductase regulates TGF-beta1-induced production of fibronectin and type IV collagen in cultured rat mesangial cells (2006), Nephrology, 11, 105-112.
[Biadene 2007] Biadene, M.; Hazemann, I.; Cousido, A.; Ginell, S.; Joachimiak, A.; Sheldrick, G.M.; Podjarny, A.; Schneider, T.R. The atomic resolution structure of human aldose reductase reveals that rearrangement of a bound ligand allows the opening of the safety-belt loop (2007), Acta Crystallogr. Sect. D, 63, 665-672.
[Rakowitz 2007] Rakowitz, D.; Piccolruaz, G.; Pirker, C.; Matuszczak, B. Novel aldose reductase inhibitors derived from 6-[[(diphenylmethylene)amino]oxy]hexanoic acid (2007), Arch. Pharm., 340, 202-208.
[Webb 2008] Webb, L.J.; Boxer, S.G. Electrostatic fields near the active site of human aldose reductase: 1. New inhibitors and vibrational stark effect measurements (2008), Biochemistry, 47, 1588-1598.
[Steuber 2007b] Steuber, H.; Zentgraf, M.; La Motta, C.; Sartini, S.; Heine, A.; Klebe, G. Evidence for a novel binding site conformer of aldose reductase in ligand-bound state (2007), J. Mol. Biol., 369, 186-197.
[Endo 2009a] Endo, S.; Matsunaga, T.; Mamiya, H.; Ohta, C.; Soda, M.; Kitade, Y.; Tajima, K.; Zhao, H.T.; El-Kabbani, O.; Hara, A. Kinetic studies of AKR1B10, human aldose reductase-like protein: endogenous substrates and inhibition by steroids (2009), Arch. Biochem. Biophys., 487, 1-9.
[Jung 2008a] Jung, H.A.; Yoon, N.Y.; Bae, H.J.; Min, B.S.; Choi, J.S. Inhibitory activities of the alkaloids from Coptidis Rhizoma against aldose reductase (2008), Arch. Pharm. Res., 31, 1405-1412.
[Lee 2008b] Lee, E.H.; Song, D.G.; Lee, J.Y.; Pan, C.H.; Um, B.H.; Jung, S.H. Inhibitory effect of the compounds isolated from Rhus verniciflua on aldose reductase and advanced glycation endproducts (2008), Biol. Pharm. Bull., 31, 1626-1630.
[Chethan 2008] Chethan, S.; Dharmesh, S.M.; Malleshi, N.G. Inhibition of aldose reductase from cataracted eye lenses by finger millet (Eleusine coracana) polyphenols (2008), Bioorg. Med. Chem., 16, 10085-10090.
[Maccari 2008] Maccari, R.; Ottana, R.; Ciurleo, R.; Rakowitz, D.; Matuszczak, B.; Laggner, C.; Langer, T. Synthesis, induced-fit docking investigations, and in vitro aldose reductase inhibitory activity of non-carboxylic acid containing 2,4-thiazolidinedione derivatives (2008), Bioorg. Med. Chem., 16, 5840-5852.
[Carbone 2009] Carbone, V.; Zhao, H.T.; Chung, R.; Endo, S.; Hara, A.; El-Kabbani, O. Correlation of binding constants and molecular modelling of inhibitors in the active sites of aldose reductase and aldehyde reductase (2009), Bioorg. Med. Chem., 17, 1244-1250.
[Baba 2009] Baba, S.P.; Wetzelberger, K.; Hoetker, J.D.; Bhatnagar, A. Posttranslational glutathiolation of aldose reductase (AKR1B1): a possible mechanism of protein recovery from S-nitrosylation (2009), Chem. Biol. Interact., 178, 250-258.
[Eisenmann 2009] Eisenmann, M.; Steuber, H.; Zentgraf, M.; Altenkaemper, M.; Ortmann, R.; Perruchon, J.; Klebe, G.; Schlitzer, M. Structure-based optimization of aldose reductase inhibitors originating from virtual screening (2009), ChemMedChem, 4, 809-819.
[Del Corso 2008] Del Corso, A.; Cappiello, M.; Mura, U. From a dull enzyme to something else: facts and perspectives regarding aldose reductase (2008), Curr. Med. Chem., 15, 1452-1461.
[Cosconati 2009] Cosconati, S.; Marinelli, L.; La Motta, C.; Sartini, S.; Da Settimo, F.; Olson, A.J.; Novellino, E. Pursuing aldose reductase inhibitors through in situ cross-docking and similarity-based virtual screening (2009), J. Med. Chem., 52, 5578-5581.
[Wang 2009] Wang, Z.; Ling, B.; Zhang, R.; Suo, Y.; Liu, Y.; Yu, Z.; Liu, C. Docking and molecular dynamics studies toward the binding of new natural phenolic marine inhibitors and aldose reductase (2009), J. Mol. Graph. Model., 28, 162-169.
[Reddy 2008] Reddy, G.B.; Satyanarayana, A.; Balakrishna, N.; Ayyagari, R.; Padma, M.; Viswanath, K.; Petrash, J.M. Erythrocyte aldose reductase activity and sorbitol levels in diabetic retinopathy (2008), Mol. Vis., 14, 593-601.
[Lee 2010] Lee, Y.S.; Kim, S.H.; Jung, S.H.; Kim, J.K.; Pan, C.H.; Lim, S.S. Aldose reductase inhibitory compounds from Glycyrrhiza uralensis (2010), Biol. Pharm. Bull., 33, 917-921.
[Van Zandt 2009] Van Zandt, M.C.; Doan, B.; Sawicki, D.R.; Sredy, J.; Podjarny, A.D. Discovery of [3-(4,5,7-trifluoro-benzothiazol-2-ylmethyl)-pyrrolo[2,3-b]pyridin-1-yl]acetic acids as highly potent and selective inhibitors of aldose reductase for treatment of chronic diabetic complications (2009), Bioorg. Med. Chem. Lett., 19, 2006-2008.
[Carbone 2010] Carbone, V.; Giglio, M.; Chung, R.; Huyton, T.; Adams, J.; Maccari, R.; Ottana, R.; Hara, A.; El-Kabbani, O. Structure of aldehyde reductase in ternary complex with a 5-arylidene-2,4-thiazolidinedione aldose reductase inhibitor (2010), Eur. J. Med. Chem., 45, 1140-1145.
[Muthenna 2009] Muthenna, P.; Suryanarayana, P.; Gunda, S.K.; Petrash, J.M.; Reddy, G.B. Inhibition of aldose reductase by dietary antioxidant curcumin: mechanism of inhibition, specificity and significance (2009), FEBS Lett., 583, 3637-3642.
[Liu 2009] Liu, H.Y.; Liu, S.S.; Qin, L.T.; Mo, L.Y. CoMFA and CoMSIA analysis of 2,4-thiazolidinediones derivatives as aldose reductase inhibitors (2009), J. Mol. Model., 15, 837-845.
[Ramana 2010] Ramana, K.V.; Tammali, R.; Srivastava, S.K. Inhibition of aldose reductase prevents growth factor-induced G1-S phase transition through the AKT/phosphoinositide 3-kinase/E2F-1 pathway in human colon cancer cells (2010), Mol. Cancer Ther., 9, 813-824.
[Rao 2012] Rao, V.R.; Muthenna, P.; Shankaraiah, G.; Akileshwari, C.; Babu, K.H.; Suresh, G.; Babu, K.S.; Chandra Kumar, R.S.; Prasad, K.R.; Yadav, P.A.; Petrash, J.M.; Reddy, G.B.; Rao, J.M. Synthesis and biological evaluation of new piplartine analogues as potent aldose reductase inhibitors (ARIs) (2012), Eur. J. Med. Chem., 57, 344-361.
[Zheng 2012b] Zheng, X.; Zhang, L.; Zhai, J.; Chen, Y.; Luo, H.; Hu, X. The molecular basis for inhibition of sulindac and its metabolites towards human aldose reductase (2012), FEBS Lett., 586, 55-59.
[Schuster 2011] Schuster, D.; Kowalik, D.; Kirchmair, J.; Laggner, C.; Markt, P.; Aebischer-Gumy, C.; Stroehle, F.; Moeller, G.; Wolber, G.; Wilckens, T.; Langer, T.; Odermatt, A.; Adamski, J. Identification of chemically diverse, novel inhibitors of 17beta-hydroxysteroid dehydrogenase type 3 and 5 by pharmacophore-based virtual screening (2011), J. Steroid Biochem. Mol. Biol., 125, 148-161.
[Balestri 2015a] Balestri, F.; Cappiello, M.; Moschini, R.; Rotondo, R.; Buggiani, I.; Pelosi, P.; Mura, U.; Del-Corso, A. L-Idose: an attractive substrate alternative to D-glucose for measuring aldose reductase activity (2015), Biochem. Biophys. Res. Commun., 456, 891-895.
[Balestri 2015b] Balestri, F.; Cappiello, M.; Moschini, R.; Rotondo, R.; Abate, M.; Del-Corso, A.; Mura, U. Modulation of aldose reductase activity by aldose hemiacetals (2015), Biochim. Biophys. Acta, 1850, 2329-2339.
[Saito 2016] Saito, R.; Suzuki, S.; Sasaki, K. Pterin-7-carboxamides as a new class of aldose reductase inhibitors (2016), Bioorg. Med. Chem. Lett., 26, 4870-4874.
[Ruiz 2013] Ruiz, F.X.; Cousido-Siah, A.; Mitschler, A.; Farres, J.; Pares, X.; Podjarny, A. X-ray structure of the V301L aldo-keto reductase 1B10 complexed with NADP+ and the potent aldose reductase inhibitor fidarestat: implications for inhibitor binding and selectivity (2013), Chem. Biol. Interact., 202, 178-185.
[Gopinath 2016] Gopinath, G.; Sankeshi, V.; Perugu, S.; Alaparthi, M.D.; Bandaru, S.; Pasala, V.K.; Chittineni, P.R.; Krupadanam, G.L.; Sagurthi, S.R. Design and synthesis of chiral 2H-chromene-N-imidazolo-amino acid conjugates as aldose reductase inhibitors (2016), Eur. J. Med. Chem., 124, 750-762.
[Yadav 2013] Yadav, U.C.; Ramana, K.V.; Srivastava, S.K. Aldose reductase regulates acrolein-induced cytotoxicity in human small airway epithelial cells (2013), Free Radic. Biol. Med., 65, 15-25.
[Baba 2013] Baba, S.P.; Hoetker, J.D.; Merchant, M.; Klein, J.B.; Cai, J.; Barski, O.A.; Conklin, D.J.; Bhatnagar, A. Role of aldose reductase in the metabolism and detoxification of carnosine-acrolein conjugates (2013), J. Biol. Chem., 288, 28163-28179.
[Li 2014] Li, L.; Chang, K.C.; Zhou, Y.; Shieh, B.; Ponder, J.; Abraham, A.D.; Ali, H.; Snow, A.; Petrash, J.M.; LaBarbera, D.V. Design of an amide N-glycoside derivative of beta-glucogallin: a stable, potent, and specific inhibitor of aldose reductase (2014), J. Med. Chem., 57, 71-77.
[Stefek 2015] Stefek, M.; Soltesova Prnova, M.; Majekova, M.; Rechlin, C.; Heine, A.; Klebe, G. Identification of novel aldose reductase inhibitors based on carboxymethylated mercaptotriazinoindole scaffold (2015), J. Med. Chem., 58, 2649-2657.
[Salem 2018] Salem, M.G.; Abdel Aziz, Y.M.; Elewa, M.; Elshihawy, H.A.; Said, M.M. Molecular modelling and synthesis of spiroimidazolidine-2,4-diones with dual activities as hypoglycemic agents and selective inhibitors of aldose reductase (2018), Bioorg. Chem., 79, 131-144 .
[Papastavrou 2017] Papastavrou, N.; Chatzopoulou, M.; Ballekova, J.; Cappiello, M.; Moschini, R.; Balestri, F.; Patsilinakos, A.; Ragno, R.; Stefek, M.; Nicolaou, I. Enhancing activity and selectivity in a series of pyrrol-1-yl-1-hydroxypyrazole-based aldose reductase inhibitors The case of trifluoroacetylation (2017), Eur. J. Med. Chem., 130, 328-335 .